Murein Recycling in Escherichia coli 536
Subsystem of iECP_1309, a genome-scale metabolic model of Escherichia coli 536. It holds 37 reactions and 28 genes.

1. Murein L,D-endopeptidase (murein3px3p) (periplasm) (MLDEP1pp)
   H2O + Two disacharide linked murein units, tripeptide crosslinked tripeptide (A2pm->A2pm) (middle of chain) => Two linked disacharide tripeptide murein units (uncrosslinked, middle of chain)  (periplasm)

2. Murein lytic transglycosylase (murein3p3p) (periplasm) (MLTGY3pp)
   Two linked disacharide tripeptide murein units (uncrosslinked, middle of chain) => 2 N-Acetyl-D-glucosamine(anhydrous)N-Acetylmuramyl-tripeptide  (periplasm)
   Genes: ECP_1236 or ECP_2957 or ECP_2560 or ECP_4778 or ECP_2796 or ECP_2661

3. N-Acetyl-D-glucosamine(anhydrous)N-Acetylmuramyl-tripeptide amidase (periplasm) (AGM3PApp)
   N-Acetyl-D-glucosamine(anhydrous)N-Acetylmuramyl-tripeptide + H2O => L-alanine-D-glutamate-meso-2,6-diaminoheptanedioate + N-Acetyl-D-glucosamine(anhydrous)N-Acetylmuramic acid  (periplasm)
   Genes: ECP_2456 or ECP_2829 or ECP_4414

4. Tripeptide (LalaDgluMdap) transport via ABC system (periplasm) (3PEPTabcpp)
   L-alanine-D-glutamate-meso-2,6-diaminoheptanedioate [periplasm] + ATP [cytosol] + H2O [cytosol] => L-alanine-D-glutamate-meso-2,6-diaminoheptanedioate [cytosol] + ADP [cytosol] + H+ [cytosol] + Phosphate [cytosol]
   Genes: mppA and ECP_1291 and ECP_1292 and ECP_1293 and ECP_1294

5. L-alanyl-gamma-D-glutamyl-meso-diaminopimelate hydrolase (LADGMDH)
   L-alanine-D-glutamate-meso-2,6-diaminoheptanedioate + H2O => Meso-2,6-Diaminoheptanedioate + L-alanine-D-glutamate  (cytosol)
   Genes: ECP_1379

6. L-alanyl-gamma-glutamate epimerase (ALAGLUE), EC 5.1.1.20
   L-alanine-D-glutamate <=> L-alanine-L-glutamate  (cytosol)
   Genes: ECP_1378

7. L-alanyl-gamma-L-glutamate peptidase (LALGP), EC 3.4.13.18
   L-alanine-L-glutamate + H2O => L-Alanine + L-Glutamate  (cytosol)
   Genes: ECP_0266

8. UDP-N-acetylmuramate:L-alanyl-gamma-D-glutamyl-meso-diaminopimelate ligase (UM3PL)
   L-alanine-D-glutamate-meso-2,6-diaminoheptanedioate + ATP + UDP-N-acetylmuramate => ADP + H+ + Phosphate + UDP-N-acetylmuramoyl-L-alanyl-D-gamma-glutamyl-meso-2,6-diaminopimelate  (cytosol)
   Genes: ECP_4482

9. GlcNAc-anhMurNAc transport in via proton symport (periplasm) (AGMt2pp)
   N-Acetyl-D-glucosamine(anhydrous)N-Acetylmuramic acid [periplasm] + H+ [periplasm] => N-Acetyl-D-glucosamine(anhydrous)N-Acetylmuramic acid [cytosol] + H+ [cytosol]
   Genes: ECP_0493

10. N-Acetyl-D-glucosamine(anhydrous)N-Acetylmuramyl beta -1,4-N-acetylglucosaminidase (AGMH)
   N-Acetyl-D-glucosamine(anhydrous)N-Acetylmuramic acid + H2O => N-Acetyl-D-glucosamine + 1,6-anhydrous-N-Acetylmuramate  (cytosol)
   Genes: ECP_1099

11. N-acetylglucosamine kinase (ACGAMK), EC 2.7.1.59
   N-Acetyl-D-glucosamine + ATP => N-Acetyl-D-glucosamine 6-phosphate + ADP + H+  (cytosol)
   Genes: ECP_1113

12. 1,6-anhydrous-N-Acetylmuramate kinase (ANHMK)
   1,6-anhydrous-N-Acetylmuramate + ATP + H2O => N-acetylmuramate 6-phosphate + ADP + H+  (cytosol)
   Genes: ECP_1586

13. GlcNAc-anhMurNAc tripeptide transport in via proton symport (periplasm) (AGM3Pt2pp)
   N-Acetyl-D-glucosamine(anhydrous)N-Acetylmuramyl-tripeptide [periplasm] + H+ [periplasm] => N-Acetyl-D-glucosamine(anhydrous)N-Acetylmuramyl-tripeptide [cytosol] + H+ [cytosol]
   Genes: ECP_0493

14. N-Acetyl-D-glucosamine(anhydrous)N-Acetylmuramyl-tripeptide amidase (AGM3PA)
   N-Acetyl-D-glucosamine(anhydrous)N-Acetylmuramyl-tripeptide + H2O => L-alanine-D-glutamate-meso-2,6-diaminoheptanedioate + N-Acetyl-D-glucosamine(anhydrous)N-Acetylmuramic acid  (cytosol)
   Genes: ECP_0110

15. N-Acetyl-D-glucosamine(anhydrous)N-Acetylmuramyl-tripeptide beta -1,4-N-acetylglucosaminidase (AGM3PH)
   N-Acetyl-D-glucosamine(anhydrous)N-Acetylmuramyl-tripeptide + H2O => N-Acetyl-D-glucosamine + 1,6-anhydrous-N-Acetylmuramyl-tripeptide  (cytosol)
   Genes: ECP_1099

16. Anhydrous-N-Acetylmuramyl-tripeptide amidase (AM3PA)
   1,6-anhydrous-N-Acetylmuramyl-tripeptide + H2O => L-alanine-D-glutamate-meso-2,6-diaminoheptanedioate + 1,6-anhydrous-N-Acetylmuramate  (cytosol)
   Genes: ECP_0110

17. Murein L,D-endopeptidase (murein5px3p) (periplasm) (MLDEP2pp)
   H2O + Two disacharide linked murein units, pentapeptide corsslinked tripeptide (A2pm->A2pm) (middle of chain) => Two linked disacharide pentapeptide and tripeptide murein units (uncrosslinked, middle of chain)  (periplasm)

18. Murein D,D-endopeptidase (murein3px4p) (periplasm) (MDDEP2pp)
   H2O + Two disacharide linked murein units, tripeptide crosslinked tetrapeptide (A2pm->D-ala) (middle of chain) => Two linked disacharide tetrapeptide and tripeptide murein units (uncrosslinked, middle of chain)  (periplasm)
   Genes: ECP_3269 or ECP_2367 or ECP_2173

19. Murein lytic transglycosylase (murein4p3p) (periplasm) (MLTGY2pp)
   Two linked disacharide tetrapeptide and tripeptide murein units (uncrosslinked, middle of chain) => N-Acetyl-D-glucosamine(anhydrous)N-Acetylmuramyl-tripeptide + N-Acetyl-D-glucosamine(anhydrous)N-Acetylmuramyl-tetrapeptide  (periplasm)
   Genes: ECP_1236 or ECP_2560 or ECP_2957 or ECP_4778 or ECP_2796 or ECP_2661

20. N-Acetyl-D-glucosamine(anhydrous)N-Acetylmuramyl-tetrapeptide amidase (periplasm) (AGM4PApp)
   N-Acetyl-D-glucosamine(anhydrous)N-Acetylmuramyl-tetrapeptide + H2O => L-alanine-D-glutamate-meso-2,6-diaminoheptanedioate-D-alanine + N-Acetyl-D-glucosamine(anhydrous)N-Acetylmuramic acid  (periplasm)
   Genes: ECP_2456 or ECP_2829 or ECP_4414

21. Tetrapeptide L,D-carboxypeptidase (periplasm) (4PCPpp)
   L-alanine-D-glutamate-meso-2,6-diaminoheptanedioate-D-alanine + H2O => L-alanine-D-glutamate-meso-2,6-diaminoheptanedioate + D-Alanine  (periplasm)

22. Tetrapeptide (LalaDgluMdapDala) transport via ABC system (periplasm) (4PEPTabcpp)
   L-alanine-D-glutamate-meso-2,6-diaminoheptanedioate-D-alanine [periplasm] + ATP [cytosol] + H2O [cytosol] => L-alanine-D-glutamate-meso-2,6-diaminoheptanedioate-D-alanine [cytosol] + ADP [cytosol] + H+ [cytosol] + Phosphate [cytosol]
   Genes: ECP_1290 and ECP_1291 and ECP_1292 and ECP_1293 and ECP_1294

23. Tetrapeptide L,D-carboxypeptidase (4PCP)
   L-alanine-D-glutamate-meso-2,6-diaminoheptanedioate-D-alanine + H2O => L-alanine-D-glutamate-meso-2,6-diaminoheptanedioate + D-Alanine  (cytosol)
   Genes: ECP_1235

24. UDP-N-acetylmuramate:L-alanyl-gamma-D-glutamyl-meso-diaminopimelate-D-alanine ligase (UM4PL)
   L-alanine-D-glutamate-meso-2,6-diaminoheptanedioate-D-alanine + ATP + UDP-N-acetylmuramate => ADP + H+ + Phosphate + UDP-N-acetylmuramoyl-L-alanyl-D-gamma-glutamyl-meso-2,6-diaminopimelate-D-alanine  (cytosol)
   Genes: ECP_4482

25. UDP-N-acetylmuramoyl-L-alanyl-D-gamma-glutamyl-meso-2,6-diaminopimelate-D-alanine L,D-carboxypeptidase (UM4PCP)
   H2O + UDP-N-acetylmuramoyl-L-alanyl-D-gamma-glutamyl-meso-2,6-diaminopimelate-D-alanine => D-Alanine + UDP-N-acetylmuramoyl-L-alanyl-D-gamma-glutamyl-meso-2,6-diaminopimelate  (cytosol)
   Genes: ECP_1235

26. N-Acetyl-D-glucosamine(anhydrous)N-Acetylmuramyl-tetrapeptide L,D-carboxypeptidase (periplasmic) (AGM4PCPpp)
   N-Acetyl-D-glucosamine(anhydrous)N-Acetylmuramyl-tetrapeptide + H2O => D-Alanine + N-Acetyl-D-glucosamine(anhydrous)N-Acetylmuramyl-tripeptide  (periplasm)

27. GlcNAc-anhMurNAc tetrapeptide transport in via proton symport (periplasm) (AGM4Pt2pp)
   N-Acetyl-D-glucosamine(anhydrous)N-Acetylmuramyl-tetrapeptide [periplasm] + H+ [periplasm] => N-Acetyl-D-glucosamine(anhydrous)N-Acetylmuramyl-tetrapeptide [cytosol] + H+ [cytosol]
   Genes: ECP_0493

28. N-Acetyl-D-glucosamine(anhydrous)N-Acetylmuramyl-tetrapeptide amidase (AGM4PA)
   N-Acetyl-D-glucosamine(anhydrous)N-Acetylmuramyl-tetrapeptide + H2O => L-alanine-D-glutamate-meso-2,6-diaminoheptanedioate-D-alanine + N-Acetyl-D-glucosamine(anhydrous)N-Acetylmuramic acid  (cytosol)
   Genes: ECP_0110

29. N-Acetyl-D-glucosamine(anhydrous)N-Acetylmuramyl-tetrapeptide L,D-carboxypeptidase (AGM4PCP)
   N-Acetyl-D-glucosamine(anhydrous)N-Acetylmuramyl-tetrapeptide + H2O => D-Alanine + N-Acetyl-D-glucosamine(anhydrous)N-Acetylmuramyl-tripeptide  (cytosol)
   Genes: ECP_1235

30. N-Acetyl-D-glucosamine(anhydrous)N-Acetylmuramyl-tetrapeptide beta -1,4-N-acetylglucosaminidase (AGM4PH)
   N-Acetyl-D-glucosamine(anhydrous)N-Acetylmuramyl-tetrapeptide + H2O => N-Acetyl-D-glucosamine + 1,6-anhydrous-N-Acetylmuramyl-tetrapeptide  (cytosol)
   Genes: ECP_1099

31. Anhydrous-N-Acetylmuramyl-tetrapeptide amidase (AM4PA)
   1,6-anhydrous-N-Acetylmuramyl-tetrapeptide + H2O => L-alanine-D-glutamate-meso-2,6-diaminoheptanedioate-D-alanine + 1,6-anhydrous-N-Acetylmuramate  (cytosol)
   Genes: ECP_0110

32. Anhydrous-N-Acetylmuramyl-tetrapeptide L,D-carboxypeptidase (AM4PCP)
   1,6-anhydrous-N-Acetylmuramyl-tetrapeptide + H2O => D-Alanine + 1,6-anhydrous-N-Acetylmuramyl-tripeptide  (cytosol)
   Genes: ECP_1235

33. Murein D,D-endopeptidase (murein5px4p) (periplasm) (MDDEP3pp)
   H2O + Two disacharide linked murein units, pentapeptide crosslinked tetrapeptide (A2pm->D-ala) (middle of chain) => Two linked disacharide pentapeptide and tetrapeptide murein units (uncrosslinked, middle of chain)  (periplasm)
   Genes: ECP_3269 or ECP_2367 or ECP_2173

34. Murein D,D-endopeptidase (murein4px4px4p) (periplasm) (MDDEP4pp)
   H2O + Three disacharide linked murein units (tetrapeptide crosslinked tetrapeptide (A2pm->D-ala) & tetrapeptide corsslinked tetrapeptide (A2pm->D-ala)) (middle of chain) => Three disacharide linked murein units (tetrapeptide crosslinked tetrapeptide (A2pm->D-ala), one uncrosslinked tetrapaptide) (middle of chain)  (periplasm)
   Genes: ECP_3269 or ECP_2367 or ECP_2173

35. Murein lytic transglycosylase (murein4px4p4p) (periplasm) (MLTGY4pp)
   Three disacharide linked murein units (tetrapeptide crosslinked tetrapeptide (A2pm->D-ala), one uncrosslinked tetrapaptide) (middle of chain) => N-Acetyl-D-glucosamine(anhydrous)N-Acetylmuramyl-tetrapeptide + Two disacharide linked murein units, tetrapeptide corsslinked tetrapeptide (A2pm->D-ala) (middle of chain)  (periplasm)
   Genes: ECP_2661 or ECP_1236 or ECP_2957 or ECP_2560 or ECP_4778 or ECP_2796

36. Murein D,D-endopeptidase (murein4px4p) (periplasm) (MDDEP1pp)
   H2O + Two disacharide linked murein units, tetrapeptide corsslinked tetrapeptide (A2pm->D-ala) (middle of chain) => Two linked disacharide tetrapeptide murein units (uncrosslinked, middle of chain)  (periplasm)
   Genes: ECP_3269 or ECP_2367 or ECP_2173

37. Murein lytic transglycosylase (murein4p4p) (periplasm) (MLTGY1pp)
   Two linked disacharide tetrapeptide murein units (uncrosslinked, middle of chain) => 2 N-Acetyl-D-glucosamine(anhydrous)N-Acetylmuramyl-tetrapeptide  (periplasm)
   Genes: ECP_2560 or ECP_2957 or ECP_4778 or ECP_2796 or ECP_2661 or ECP_1236

Genes: mppA, ECP_1291, ECP_1292, ECP_1293, ECP_1294, ECP_1235, ECP_1290, ECP_1113, ECP_1378, ECP_0110, ECP_2456, ECP_2829, ECP_4414, ECP_1099, ECP_0493, ECP_1586, ECP_0266, ECP_1379, ECP_2560, ECP_2957, ECP_4778, ECP_2796, ECP_2661, ECP_1236, ECP_3269, ECP_2367, ECP_2173, ECP_4482